Aminooxyacetic Acid
organism not stated, Comparative Toxicogenomics Database, MeSH D000625

Aminooxyacetic Acid results in decreased activity of protein:
- ABAT (PMID 6108224)
- TAT (PMID 8000450)
